Starch and sucrose metabolism in Homo sapiens
Subsystem of Recon3D, a genome-scale metabolic model of Homo sapiens. It holds 42 reactions and 29 genes.

1. Alpha-amylase, extracellular (glygn2 -> glygn4)
   Glycogen, structure 2 (glycogenin-1,6-{7[1,4-Glc], 4[1,4-Glc]}) + 8 H2O → 8 D-Glucose + Glycogen, structure 4 (glycogenin-1,6-{2[1,4-Glc], [1,4-Glc]})  (extracellular space)
   Genes: SLC3A2 or AMY2B or AMY1C or AMY1A or AMY1B or (SLC3A1 and SLC7A9) or AMY1A or AMY2A
   MetaNetX MNXR95833

2. Alpha-Amylase
   H2O + Maltotetraose ⇌ D-Glucose + Maltotriose  (extracellular space)
   Genes: AMY2B or LYZL1 or AMY1A or AMY1B or AMY1C or AMY2A or AMY1A or AMY1B or AMY1C or AMY2A
   MetaNetX MNXR101620

3. Alpha-Amylase, EC 3.2.1.20, 3.2.1.74
   H2O + Maltopentaose ⇌ D-Glucose + Maltotetraose  (extracellular space)
   Genes: AMY1A or AMY1B or AMY1C or AMY2A or AMY1A or AMY1B or AMY1C or AMY2A or AMY2B or LYZL1
   MetaNetX MNXR101621

4. Alpha-Amylase, EC 3.2.1.20
   H2O + Maltohexaose ⇌ D-Glucose + Maltopentaose  (extracellular space)
   Genes: AMY1A or AMY1B or AMY1C or AMY2A or AMY1A or AMY1B or AMY1C or AMY2A or AMY2B or LYZL1
   MetaNetX MNXR101622

5. Alpha-Amylase, EC 3.2.1.20
   H2O + Maltoheptaose ⇌ D-Glucose + Maltohexaose  (extracellular space)
   Genes: AMY1A or AMY1B or AMY1C or AMY2A or AMY1A or AMY1B or AMY1C or AMY2A or AMY2B or LYZL1
   MetaNetX MNXR101623

6. Alpha-Amylase
   Maltodecaose + H2O ⇌ Maltononaose + D-Glucose  (extracellular space)
   Genes: AMY1A or AMY1B or AMY1C or AMY2A or AMY1A or AMY1B or AMY1C or AMY2A or AMY2B or LYZL1
   MetaNetX MNXR103497

7. Alpha-Amylase
   Maltononaose + 2 H2O → Maltoheptaose + 2 D-Glucose  (extracellular space)
   Genes: LYZL1 or AMY1B or AMY1C or AMY1A or AMY2B or AMY2A

8. Alpha-Amylase
   Maltoheptaose + H2O → Maltohexaose + D-Glucose  (extracellular space)
   Genes: LYZL1 or AMY1B or AMY1C or AMY1A or AMY2B or AMY2A

9. Alpha-Amylase
   Maltohexaose + H2O → Maltopentaose + D-Glucose  (extracellular space)
   Genes: LYZL1 or AMY1B or AMY1C or AMY1A or AMY2B or AMY2A

10. Alpha-Amylase
   Maltopentaose + H2O → Maltotetraose + D-Glucose  (extracellular space)
   Genes: LYZL1 or AMY1B or AMY1C or AMY1A or AMY2B or AMY2A

11. Alpha-Amylase
   Maltotetraose + H2O → D-Glucose + Maltotriose  (extracellular space)
   Genes: LYZL1 or AMY1B or AMY1C or AMY1A or AMY2B or AMY2A

12. Maltodextrin glucosidase (maltotriose), extracellular, EC 3.2.1.20
   H2O + Maltotriose → D-Glucose + Maltose  (extracellular space)
   Genes: MGAM
   MetaNetX MNXR101619

13. Alpha-glucosidase, extracellular, EC 3.2.1.20
   H2O + Maltose → 2 D-Glucose  (extracellular space)
   Genes: MGAM
   KEGG R00028; MetaNetX MNXR101350

14. Oligo-1,6-glucosidase (glygn4 -> glygn5), extracellular
   Glycogen, structure 4 (glycogenin-1,6-{2[1,4-Glc], [1,4-Glc]}) + H2O → D-Glucose + Glycogen, structure 5 (glycogenin-2[1,4-Glc])  (extracellular space)
   Genes: SI
   MetaNetX MNXR102083

15. Glucoamylase, extracellular (glygn5 -> malt)
   Glycogen, structure 5 (glycogenin-2[1,4-Glc]) + H2O → Tyr-194 of apo-glycogenin protein (primer for glycogen synthesis) + Maltose  (extracellular space)
   Genes: MGAM
   MetaNetX MNXR100033

16. UDPglucose 6-dehydrogenase, EC 1.1.1.22
   H2O + 2 NAD+ + UDPglucose → 3 H+ + 2 NADH + UDP-D-glucuronate  (cytosol)
   Genes: UGDH
   Rhea 23598, 23599; KEGG R00286; MetaNetX MNXR141783

17. UDP-glucose glucophosphohydrolase, EC 3.6.1.8, 3.6.1.45, 3.6.1.9
   H2O + UDPglucose → D-Glucose 1-phosphate + 2 H+ + UMP  (cytosol)
   Genes: ENPP1 or ENPP3 or ENPP2
   Rhea 29558, 29557; KEGG R00287; MetaNetX MNXR143430

18. 3-Phospho-D-Glyceroyl-Phosphate:Alpha-D-Glucose-1-Phosphate 6-Phosphotransferase
   3-Phospho-D-glyceroyl phosphate + D-Glucose 1-phosphate → 3-Phospho-D-glycerate + D-Glucose 1,6-Bisphosphate  (cytosol)
   Genes: PGM2L1

19. Alpha-Amylase
   H2O + Maltotetraose ⇌ D-Fructose + Maltotriose  (cytosol)
   MetaNetX MNXR103479

20. Alpha-Amylase
   Maltodecaose + H2O ⇌ Maltononaose + D-Fructose  (cytosol)
   MetaNetX MNXR103496

21. Alpha-Amylase
   Maltononaose + 2 H2O → Maltoheptaose + 2 D-Fructose  (cytosol)
   Genes: LYZL1 or AMY1B or AMY1C or AMY1A or AMY2B or AMY2A

22. Alpha-Amylase
   Maltoheptaose + H2O → Maltohexaose + D-Fructose  (cytosol)
   Genes: LYZL1 or AMY1B or AMY1C or AMY1A or AMY2B or AMY2A

23. Alpha-Amylase
   Maltohexaose + H2O → Maltopentaose + D-Fructose  (cytosol)
   Genes: LYZL1 or AMY1B or AMY1C or AMY1A or AMY2B or AMY2A

24. Alpha-Amylase
   Maltopentaose + H2O → Maltotetraose + D-Fructose  (cytosol)
   Genes: LYZL1 or AMY1B or AMY1C or AMY1A or AMY2B or AMY2A

25. Alpha-Amylase
   Maltotetraose + H2O → D-Fructose + Maltotriose  (cytosol)
   Genes: LYZL1 or AMY1B or AMY1C or AMY1A or AMY2B or AMY2A

26. Alpha-Amylase
   H2O + Maltotriose → D-Fructose + Maltose  (cytosol)
   Genes: LYZL1 or AMY1B or AMY1C or AMY1A or AMY2B or AMY2A

27. Alpha glucosidase, EC 3.2.1.20
   H2O + Maltose → 2 D-Glucose  (cytosol)
   Genes: MGAM or GAA or GANC
   KEGG R00028; MetaNetX MNXR101350

28. Alpha-Amylase
   H2O + Maltose → 2 D-Fructose  (cytosol)
   Genes: LYZL1 or AMY1B or AMY1C or AMY1A or AMY2B or AMY2A

29. Maltodextrin glucosidase (maltotriose), EC 3.2.1.20
   H2O + Maltotriose → D-Glucose + Maltose  (cytosol)
   Genes: GANC
   MetaNetX MNXR101619

30. Alpha-amylase, extracellular (strch1 -> strch2)
   8 H2O + Starch, structure 1 (1,6-{7[1,4-Glc], 4[1,4-Glc]}) → 8 D-Glucose + Starch, structure 2 (1,6-{2[1,4-Glc], [1,4-Glc]})  (extracellular space)
   Genes: SLC3A2 or AMY2B or AMY1C or AMY1A or AMY1B or (SLC3A1 and SLC7A9) or AMY1A or AMY2A
   MetaNetX MNXR95832

31. Oligo-1,6-glucosidase (strch2 ->strch3), extracellular
   H2O + Starch, structure 2 (1,6-{2[1,4-Glc], [1,4-Glc]}) → D-Glucose + Maltose  (extracellular space)
   Genes: SI
   MetaNetX MNXR102084

32. Maltodextrin glucosidase (maltotriose), lysosome, EC 3.2.1.20
   H2O + Maltotriose → D-Glucose + Maltose  (lysosome)
   Genes: GAA
   MetaNetX MNXR101619

33. Alpha-glucosidase, lysosomal, EC 3.2.1.20
   H2O + Maltose → 2 D-Glucose  (lysosome)
   Genes: GAA
   KEGG R00028; MetaNetX MNXR101350

34. Alpha,alpha-trehalase, EC 3.2.1.28
   H2O + Trehalose → 2 D-Glucose  (cytosol)
   Genes: PGGHG or TREH
   Rhea 20868, 20869; KEGG R00010, R06103; MetaNetX MNXR95163

35. Alpha,alpha-trehalase, EC 3.2.1.28
   H2O + Trehalose → 2 D-Glucose  (extracellular space)
   Genes: TREH
   Rhea 20868, 20869; KEGG R00010, R06103; MetaNetX MNXR95163

36. UDPglucose pyrophosphohydrolase Pyrimidine metabolism / Starch and sucrose metabolism EC:3.6.1.45, EC 3.6.1.8, 3.6.1.9
   H2O + UDPglucose → D-Glucose 1-phosphate + 2 H+ + UMP  (extracellular space)
   Genes: ENPP3 or ENPP1
   Rhea 29558, 29557; KEGG R00287; MetaNetX MNXR143430

37. Glycogen synthase (ggn -> glygn1)
   Primed glycogenin (glycogenin-8[1,4-Glc]) + 3 UDPglucose → Glycogen, structure 1 (glycogenin-11[1,4-Glc]) + 3 H+ + 3 UDP  (cytosol)
   Genes: (GYG2 and GYS1) or (GYS2 and GYG1) or (GYS1 and GYG1) or (GYG2 and GYS2)
   MetaNetX MNXR143142

38. 1,4-alpha-glucan branching enzyme (glygn1 -> glygn2)
   Glycogen, structure 1 (glycogenin-11[1,4-Glc]) → Glycogen, structure 2 (glycogenin-1,6-{7[1,4-Glc], 4[1,4-Glc]})  (cytosol)
   Genes: GBE1
   MetaNetX MNXR100154

39. Glycogen phosphorylase (glygn2 -> dxtrn)
   Glycogen, structure 2 (glycogenin-1,6-{7[1,4-Glc], 4[1,4-Glc]}) + 3 Phosphate → Phosphorylase-limit dextrin (glycogenin-1,6{4[1,4-Glc], 4[1,4-Glc]}) + 3 D-Glucose 1-phosphate  (cytosol)
   Genes: PYGB or PYGM or PYGL
   MetaNetX MNXR100265

40. Glycogen debranching enzyme
   Phosphorylase-limit dextrin (glycogenin-1,6{4[1,4-Glc], 4[1,4-Glc]}) + H2O → D-Glucose + Glycogen, structure 3 (glycogenin-7[1,4-Glc])  (cytosol)
   Genes: AGL or AGL or AGL or AGL or AGL or AGL
   MetaNetX MNXR100242

41. Glycogen phosphorylase (amyls -> glc-D)
   Glycogen, structure 3 (glycogenin-7[1,4-Glc]) + 7 H2O → Tyr-194 of apo-glycogenin protein (primer for glycogen synthesis) + 7 D-Glucose  (cytosol)
   Genes: PYGB or PYGL or PYGM
   MetaNetX MNXR100266

42. Glycogenin self-glucosylation
   Tyr-194 of apo-glycogenin protein (primer for glycogen synthesis) + 8 UDPglucose → Primed glycogenin (glycogenin-8[1,4-Glc]) + 8 H+ + 8 UDP  (cytosol)
   Genes: (GYG2 and GYS2) or (GYS2 and GYG1) or (GYS1 and GYG1) or (GYG2 and GYS1)
   MetaNetX MNXR143126